Curated chemical-gene interactions, Comparative Toxicogenomics Database
Organism: Petromyzon marinus

Interactions in context:
- the compound binds to and results in increased activity of NR1H4 protein (PMID 21291553)

Compound: Cholestanols (MeSH D002777)
